AST2 (SGD:S000000903)
GO-CAM causal activity model. Organism: Saccharomyces cerevisiae S288C.

Annotated activities:
- AST2 has no recorded molecular function [GO_REF:0000015]
- AST2 acts in protein targeting to membrane [PMID 7822420]
Other statements:
- AST2 (located in cytoplasm) [PMID 11914276]